Pathway: heme O biosynthesis
Organism: Coxiella burnetii (strain CbuG_Q212) (Coxiella burnetii (strain Q212))

Class: Porphyrin-containing compound metabolism

Sub-pathway: heme O from protoheme
Step 1 of 1: Protoheme IX farnesyltransferase, gene cyoE (CbuG_1011), UniProt B6J085, EC 2.5.1.141
  heme b + (2E,6E)-farnesyl diphosphate + H2O = Fe(II)-heme o + diphosphate [RHEA:28070]
  Location: Cell inner membrane; Multi-pass membrane protein
  Evidence for the pathway: by sequence model
